Reaction: glutathionylspermidine (MNXM1371115) + ATP (MNXM3) + glutathione (MNXM490899) = trypanothione (MNXM1596) + H(+) (MNXM1) + ADP (MNXM40333) + phosphate (MNXM9)
Mass and charge balanced.
Compounds:
- glutathionylspermidine (MNXM1371115; metacycM:GLUTATHIONYLSPERMIDINE), C17H36N6O5S, charge 2, SMILES [NH3+]CCC[NH2+]CCCCNC(=O)CNC(=O)[C@H](CS)NC(=O)CC[C@H]([NH3+])C(=O)[O-]
- ATP (MNXM3; chebi:30616), C10H12N5O13P3, charge -4, SMILES NC1=NC=NC2=C1N=CN2[C@@H]1O[C@H](COP(=O)([O-])OP(=O)([O-])OP(=O)([O-])[O-])[C@@H](O)[C@H]1O
- glutathione (MNXM490899; chebi:57925), C10H16N3O6S, charge -1, SMILES [NH3+][C@@H](CCC(=O)N[C@@H](CS)C(=O)NCC(=O)[O-])C(=O)[O-]
- trypanothione (MNXM1596; chebi:58290), C27H50N9O10S2, charge 1, SMILES [NH3+][C@@H](CCC(=O)N[C@@H](CS)C(=O)NCC(=O)NCCCC[NH2+]CCCNC(=O)CNC(=O)[C@H](CS)NC(=O)CC[C@H]([NH3+])C(=O)[O-])C(=O)[O-]
- H(+) (MNXM1; mnx:PROTON), H, charge 1, SMILES [H+]
- ADP (MNXM40333; chebi:456216), C10H12N5O10P2, charge -3, SMILES NC1=NC=NC2=C1N=CN2[C@@H]1O[C@H](COP(=O)([O-])OP(=O)([O-])[O-])[C@@H](O)[C@H]1O
- phosphate (MNXM9; chebi:43474), HO4P, charge -2, SMILES [H]OP(=O)([O-])[O-]

The same reaction in each source database:
- MetaCyc: glutathione + glutathionylspermidine + ATP => H+ + trypanothione + ADP + phosphate

Names: trypanothione synthase
EC numbers: 6.3.1.9 (trypanothione synthase)
Source identifiers: MetaCyc 6.3.1.9-RXN
MetaNetX MNXR197898
